Category: Glioma cells
Organism: Homo sapiens
Source: Exocarta, tissue

Members (7):
ACTA1, CD24, CD63, EPCAM, L1CAM, MUC1, PDIA2